An enzyme

[Reaction]
Hydrolyses various precursor proteins with Arg or Lys in P1, and commonly Arg or Lys also in P2. The P3 amino acid is usually non-polar, but otherwise additional basic amino acids are favourable in both non-prime and prime positions

Name of this enzyme: yapsin 1
EC 3.4.23.41
Class: Hydrolases > Acting on peptide bonds (peptidases) > Aspartic endopeptidases
Also called: yeast aspartic protease 3; Yap3 gene product (Saccharomyces cerevisiae)

[Comment]
In peptidase family A1 of pepsin, and weakly inhibited by pepstatin. Can partially substitute for kexin in a deficient strain of yeast. The homologous product of the Mkc7 gene (Saccharomyces cerevisiae) has similar catalytic activity and has been termed yapsin 2 [2]

[Orthologs]
yapsin 1/2 (YPS1_2, K06009): budding yeast MKC7, YPS1

[History]
EC 3.4.23.41 created 2000

[References]
Cawley NX et al. Specificity and kinetic studies on the cleavage of various prohormone mono- and paired-basic residue sites by yeast aspartic protease 3. J Biol Chem 271:4168-76 (1996) PMID:8626758
Fuller RS. Yapsin 2. In: Barrett AJ, Rawlings ND, Woessner JF (eds). Handbook of Proteolytic Enzymes. London: Academic Press; 1998. p. 908-909.
Olsen V et al. Cleavage efficiency of the novel aspartic protease yapsin 1 (Yap3p) enhanced for substrates with arginine residues flanking the P1 site: correlation with electronegative active-site pockets predicted by molecular modeling. Biochemistry 37:2768-77 (1998) PMID:9485427
